ditrans,pentacis-Octaprenyl diphosphate (cpd17567) in ModelSEED biochemistry

formula C40H66O7P2, charge -2; SMILES CC(C)=CCC/C(C)=C/CC/C(C)=C/CC/C(C)=C\CC/C(C)=C\CC/C(C)=C\CC/C(C)=C\CC/C(C)=C\COP(=O)([O-])OP(=O)([O-])O; InChIKey IKKLDISSULFFQO-MXWMMQQISA-L

Synonyms: di-trans,poly-cis-octaprenyl diphosphate; di-trans,poly-cis-Octaprenyl diphosphate; octaprenyl-PP

KEGG C17437; MetaCyc CPD-9454

Formed in:
- Isopentenyldiphosphate + ditrans,tetracis-Heptaprenyl diphosphate => PPi + ditrans,pentacis-Octaprenyl diphosphate (rxn14040, EC 2.5.1.-, 2.5.1.31)
Consumed in:
- Isopentenyldiphosphate + ditrans,pentacis-Octaprenyl diphosphate => PPi + ditrans,hexacis-Nonaprenyl diphosphate (rxn14011, EC 2.5.1.-, 2.5.1.31)